Cbl (Cbl proto-oncogene)
Mus musculus, UbiBrowser, known E3 ligase substrates

E3 family: RING

Substrates (26):
- Bcl2l11 (BCL2 like 11): PMID 22199232
- Sorbs2 (sorbin and SH3 domain containing 2): PMID 22199232
- Pdgfrb (platelet derived growth factor receptor, beta polypeptide): PMID 22199232
- Rigi (RNA sensor RIG-I): PMID 23374343
- Csf1r (colony stimulating factor 1 receptor): PMID 22199232
- Vav1 (vav guanine nucleotide exchange factor 1): PMID 22199232
- Relb (Relb proto-oncogene, NFKB subunit): Mechanistically, we identify that c-Cbl functions downstream of Dectin-2 and Dectin-3 to mediate the ubiquitination and degradation of noncanonical nuclear factor kappaB subunit RelB; PMID 33962939
- Fgfr2 (fibroblast growth factor receptor 2): PMID 22199232
- Fgfr3 (fibroblast growth factor receptor 3): PMID 22199232
- Fgfr4 (fibroblast growth factor receptor 4): PMID 22199232
- Irf8 (interferon regulatory factor 8): PMID 22199232
- Frs2 (fibroblast growth factor receptor substrate 2): PMID 22199232
- Crkl (Crk like proto-oncogene, adaptor protein): PMID 22199232
- Pdgfra (platelet derived growth factor receptor, alpha polypeptide): PMID 22199232
- Kit (Kit proto-oncogene receptor tyrosine kinase): PMID 22199232
- Syk (spleen tyrosine kinase): PMID 22199232
- Lyn (Lyn proto-oncogene, Src family tyrosine kinase): PMID 22199232
- Hgs (HGF-regulated tyrosine kinase substrate): PMID 22199232
- Met (met proto-oncogene, receptor tyrosine kinase): PMID 22199232
- Il6st (interleukin 6 signal transducer): PMID 22199232
- Egfr (epidermal growth factor receptor): PMID 22199232
- Kdr (kinase insert domain protein receptor): PMID 22199232
- Stat5b (signal transducer and activator of transcription 5B): PMID 22199232
- Fgfr1 (fibroblast growth factor receptor 1): PMID 22199232
- Sh3kbp1 (SH3-domain kinase binding protein 1): PMID 22199232
- Stat5a (signal transducer and activator of transcription 5A): PMID 22199232
